Organism: Homo sapiens
Assembly: Heterotrimer

Components:
1. SMAD3 (SMAD family member 3, UniProt P84022), 2 copies
2. SMAD4 (SMAD family member 4, UniProt Q13485), 1 copy

PDB structures: 1U7F
Evidence: physical interaction evidence used in manual assertion (ECO:0000353); intact:EBI-1040178
References: PMID 16322555

Complex: SMAD3-SMAD4 complex
Complex Portal accession: CPX-3252
Also called: SMAD3/SMAD4 transcription factor complex

A transcription factor complex which binds to the promoters of target genes and recruits co-activators and histone acetyltransferases, such as p300, CBP and P300/CBP-associated factor, facilitating transcription. In response to TGF-beta/activin-family protein binding, TGF-beta type II receptors phosphorylate TGF-beta type I receptors (ALK4, 5 and 7) which in turn phosphorylates SMAD3 on two Ser-423 and Ser-425. This enables binding to SMAD4 to form heteromeric SMAD complexes that enter the nucleus to initiate gene transcription. Because of their relatively low DNA-binding affinity, SMAD complexes interact with a wide variety of DNA-binding proteins. Crosstalk with other signalling pathways and interaction with other DNA-binding cofactors define the specific binding patterns of SMADs; in addition, interaction with coactivators/corepressors modulates their transcriptional activity.

Properties: Preferential formation of the regulatory R-Smad/SMAD4 heterotrimer over the R-Smad homotrimer is largely enthalpy driven, contributed by the unique presence of strong electrostatic interactions within the heterotrimeric interfaces. These electrostatic interactions exist only in the heterotrimer due to specific charged residues in the SMAD4 subunit, Asp-493 and Arg-378, mediating complementary electrostatic interactions with the neighboring R-Smad subunits.

Gene Ontology: heteromeric SMAD protein complex (GO:0071144); transcription, DNA-templated (GO:0006351); transforming growth factor beta receptor signaling pathway (GO:0007179); sequence-specific DNA binding transcription factor activity (GO:0003700); double-stranded DNA binding (GO:0003690); activin receptor signaling pathway (GO:0032924)